Organisms with evidence: Saccharomyces cerevisiae, Homo sapiens, Arabidopsis thaliana, Bacillus subtilis, Pseudomonas aeruginosa, Escherichia coli str. K-12 substr. MG1655, Mycobacterium tuberculosis H37Rv, Bifidobacterium longum, Lactococcus lactis, Solanum tuberosum, Yersinia enterocolitica (type O:8), Synechocystis sp. PCC 6803, Chlamydomonas reinhardtii, Clostridium acetobutylicum
Source: MetaCyc
The source copy stores no step order; order and directions below are inferred from shared metabolites.

Reaction steps:
1. D-glucopyranose 6-phosphate <=> α-D-glucopyranose 1-phosphate (EC 5.4.2.2)
   enzyme: phosphoglucomutase [Saccharomyces cerevisiae], encoded by PGM2 (YMR105C); inhibited by Li+
   enzyme: phosphoglucomutase [Homo sapiens], encoded by PGM2 (MSTP006)
   enzyme: phosphoglucomutase [Arabidopsis thaliana], encoded by PGM (At5g51820)
   enzyme: phosphoglucomutase [Saccharomyces cerevisiae], encoded by PGM1 (YKL127W)
   enzyme: α-phosphoglucomutase [Bacillus subtilis], encoded by pgcA (BSU09310)
   enzyme: phosphoglucomutase [Pseudomonas aeruginosa], encoded by algC (PA5322); cofactors: Mg2+
   enzyme: α-phosphoglucomutase, gene not recorded (protein StpPGM)
   enzyme: phosphoglucomutase [Homo sapiens], encoded by PGM2 (MSTP006); activated by Mg2+ (allosteric)
   enzyme: phosphoglucomutase [Escherichia coli], encoded by pgm (b0688); cofactors: Mg2+; activated by α-glucose 1,6-bisphosphate, L-cysteine; inhibited by acetyl-CoA (noncompetitive), GTP (noncompetitive), Be2+, p-chloromercuribenzoate, α-glucose 1,6-bisphosphate (competitive), Mn2+, Fe2+, dTDP (noncompetitive), α-D-glucopyranose 1-phosphate (competitive), Cu+, coenzyme A (noncompetitive), Al3+; located in cytosol
   enzyme: phosphoglucomutase [Mycobacterium tuberculosis], encoded by pgmA (I6Y2G3); inhibited by β-D-fructose 2,6-bisphosphate (competitive); located in cytosol
   enzyme: phosphoglucomutase [Homo sapiens], encoded by PGM1 (P36871); cofactors: Mg2+; located in cytoplasm
   enzyme: phosphoglucomutase [Bifidobacterium longum], encoded by pgmA
   enzyme: phosphoglucomutase [Lactococcus lactis], encoded by pgmA
   enzyme: phosphoglucomutase [Solanum tuberosum], encoded by pgm II
   enzyme: phosphoglucomutase [Yersinia enterocolitica (type O:8)], encoded by pgm (A1JQP9)
2. H+ + α-D-glucopyranose 1-phosphate + ATP => ADP-α-D-glucose + diphosphate (EC 2.7.7.27)
   enzyme: glucose 1-phosphate adenylyltransferase [Synechocystis sp. PCC 6803], encoded by glgC (slr1176)
   enzyme: ADP-glucose pyrophosphorylase, gene not recorded (protein ADP-glucose pyrophosphorylase small subunit + ADP-glucose pyrophosphorylase); activated by 3-phospho-D-glycerate (allosteric); inhibited by phosphate (allosteric)
   enzyme: ADP-glucose pyrophosphorylase [Arabidopsis thaliana], encoded by ApL1 (At5g19220) + ApS1 (At5g48300); activated by 3-phospho-D-glycerate (allosteric); inhibited by phosphate (allosteric)
   enzyme: glucose-1-phosphate adenylyltransferase [Escherichia coli], encoded by glgC (b3430); cofactors: Mg2+; activated by β-D-fructose 1,6-bisphosphate (allosteric), pyruvate, pyridoxal 5'-phosphate, hexanediol 1,6-bisphosphate (allosteric); inhibited by AMP (allosteric), diphosphate; located in cytosol
   enzyme: glucose-1-phosphate adenylyltransferase [Mycobacterium tuberculosis], encoded by glgC (Rv1213); cofactors: Mg2+; located in cytosol
   enzyme: ADP-glucose pyrophosphorylase [Chlamydomonas reinhardtii], encoded by STA6 (Q9LLL6)
   enzyme: ADP-glucose pyrophosphorylase [Chlamydomonas reinhardtii], encoded by STA1 (A8HS14); activated by 3-phospho-D-glycerate (allosteric)
   enzyme: ADP-glucose pyrophosphorylase [Chlamydomonas reinhardtii], encoded by STA6 (Q9LLL6) + STA1 (A8HS14); activated by 3-phospho-D-glycerate; inhibited by phosphate
   enzyme: glucose-1-phosphate adenylyltransferase [Solanum tuberosum], encoded by STGLL, STGLS
3. glycerone phosphate + NAD(P)H + H+ => sn-glycerol 3-phosphate + NAD(P)+ (EC 1.1.1.94)
   enzyme: glycerol-3-phosphate dehydrogenase [Clostridium acetobutylicum], encoded by gpsA (CA_C1712)
   enzyme: glycerol-3-phosphate dehydrogenase [Escherichia coli], encoded by gpsA (b3608); inhibited by sn-glycerol 3-phosphate (competitive), palmitoyl-CoA (noncompetitive), a long-chain fatty acyl-CoA; located in cytosol
   enzyme: glycerol-3-phosphate dehydrogenase [Synechocystis sp. PCC 6803], encoded by gpsA (slr1755)
4. ADP-α-D-glucose + sn-glycerol 3-phosphate => 2-O-(α-D-glucopyranosyl)-sn-glycerol 3-phosphate + ADP + H+ (EC 2.4.1.213)
   enzyme: glucosylglycerol-phosphate synthase [Synechocystis sp. PCC 6803], encoded by ggpS (sll1566); activated by sodium chloride
   follows step 2
5. 2-O-(α-D-glucopyranosyl)-sn-glycerol 3-phosphate + H2O => 2-O-(α-D-glucopyranosyl)glycerol + phosphate (EC 3.1.3.69)
   enzyme: glucosylglycerol-phosphate phosphatase [Synechocystis sp. PCC 6803], encoded by stpA (slr0746)

Genes (18): PGM2, PGM, PGM1, pgcA, algC, pgm, pgmA, pgm II, glgC, ApL1, ApS1, STA6, STA1, STGLL, STGLS, gpsA, ggpS, stpA

This is the pathway glucosylglycerol biosynthesis

Identifier: PWY-7902
Pathway class: Glycolipid Biosynthesis
Expected taxonomic range: Cyanobacteriota
